Candidate Homo sapiens genes, from OCR of the figure and alias matching: SFRP4, FADD, ARNT, NUF2, SAFB, RYBP, BATF, FAH, F3, LAT, BCL11A, AHDC1

Caption: (A) Miranda, miRBase and targetscan jointly predict target genes (target gene bcl-2, cxcr4, etc). (B) KEGG analysis on apoptosis pathway.
Paper: miRNA-1183-targeted regulation of Bcl-2 contributes to the pathogenesis of rheumatic heart disease. Ni Li, et al. Biosci Rep. 2020 Nov 27;40(11):BSR20201573. PMC7607189, F1
Pathway figure: miRNA-1183-targeted regulation of Bcl-2 contributes to the pathogenesis of rheumatic heart disease
